Roux-en-Y gastric bypass-induced perturbative changes in microbial communities and metabolic pathways in rats
Roux-en-Y gastric bypass-induced perturbative changes in microbial communities and metabolic pathways in rats. Jing Yang, et al. Front Microbiol. 2022;13:1034839. PMC9685675, F6

Pathway analysis. Illustrative examples of metabolite changes in glycerophospholipid metabolism, linoleic acid metabolism, and sphingolipid metabolism pathways and their correlation with the RYGB enriched gut microbiome.

Possible Homo sapiens genes, matched automatically to the figure's text: PLB1, LCAT, KDSR, DEGS2, ASAH1, ASAH2, CERS1, CERS4
